Organism: Shewanella baltica (strain OS223)

Member: 2-dehydro-3-deoxyphosphooctonate aldolase, gene kdsA (Sbal223_3540), UniProt B8E809, EC 2.5.1.55
  D-arabinose 5-phosphate + phosphoenolpyruvate + H2O = 3-deoxy-alpha-D-manno-2-octulosonate-8-phosphate + phosphate [RHEA:14053]
  Location: Cytoplasm
  Evidence for the pathway: by sequence model
Member: 8-amino-3,8-dideoxy-manno-octulosonate cytidylyltransferase, gene kdsB (Sbal223_1984), UniProt B8E9F5, EC 2.7.7.90
  8-amino-3,8-dideoxy-alpha-D-manno-octulosonate + CTP = CMP-8-amino-3,8-dideoxy-alpha-D-manno-oct-2-ulosonate + diphosphate [RHEA:49284]
  Location: Cytoplasm
  Evidence for the pathway: by sequence model

Pathway: lipopolysaccharide biosynthesis (bacterial outer membrane biogenesis) in Shewanella baltica (strain OS223).
